Argininosuccinate synthase (gene ARGG, UniProt B9KG97, HMDBP12534); also called Citrulline--aspartate ligase

Organism: Campylobacter lari RM2100
EC: 6.3.4.5
Domains: Arginosuc_synth (PF00764)

Reactions
Adenosine triphosphate + Citrulline + L-Aspartic acid = Adenosine monophosphate + Pyrophosphate + Argininosuccinic acid (experimental data; R01954)

Associated metabolites
Carbamoyl

Pathways
Alanine, aspartate and glutamate metabolism (map00250); Arginine biosynthesis (map00220); Biosynthesis of amino acids (map01230); Biosynthesis of secondary metabolites (map01110); L-arginine biosynthesis

Gene Ontology
Biological process: arginine biosynthetic process
Cellular component: cytoplasm
Molecular function: ATP binding; argininosuccinate synthase activity

References
PMID 18713059